Moco biosynthesis pathway in eukaryotes
The Final Step in Molybdenum Cofactor Biosynthesis—A Historical View. Ralf R. Mendel, et al. Molecules. 2024 Sep;29(18). PMC11434336, F2

Moco biosynthesis pathway in eukaryotes. The pathway is divided into four distinct stages. During step 1, the C8 atom of guanosine triphosphate (GTP), marked with a star, is incorporated by the cPMP synthase between the 2′ and 3′ carbon atoms of ribose, forming the new C1’ position in the pterin’s four-carbon side chain, which is similarly starred in cPMP. In the second step, a dithiolene motif is inserted by the MPT synthase. Steps three and four are catalyzed by specific domains of the Mo-insertase in which the G-domain adenylates MPT, and then molybdate is inserted by the E-domain
